ONO-AE3-208
Type: synthetic organic

Targets:
- EP3 receptor [Ptger3] (antagonist; pKi 7.5; mouse; PMID 11927615)
- EP4 receptor [Ptger4] (antagonist; pKi 8.9; mouse; PMID 11927615)
- EP4 receptor [PTGER4] (antagonist, selective; pKi 8.9; human; PMID 11927615, 30510193)